Caption: Drug discovery from natural sources: comparison of routine cultivation with metagenomics approaches
Paper: Unraveling the importance of molecules of natural origin in antifungal drug development through targeting ergosterol biosynthesis pathway. Fatemehsadat Jamzivar, et al. Iran J Microbiol. 2019 Dec;11(6):448-459. PMC7048963, F3
Pathway figure: Drug discovery from natural sources: comparison of routine cultivation with metagenomics approaches
